Zierdtviridae HNH endonuclease
KEGG ortholog K27739
